Pathway figure: CTGF Increases IL-6 Expression in Human Synovial Fibroblasts through Integrin-Dependent Signaling Pathway
Paper: CTGF Increases IL-6 Expression in Human Synovial Fibroblasts through Integrin-Dependent Signaling Pathway. Shan-Chi Liu, et al. PLoS One. 2012;7(12):e51097. PMC3515445, Figure 6
Text mining of the figure suggests these Homo sapiens genes: FOSB, MAPK12, JUN, FOS, CHUK, JUND, FOSL2, JUNB, MAPK10, NFKB1, IKBKB, FOSL1, MAP3K5, MAPK13, MAPK9, MAPK11, IL6, MAPK8, MAPK14

Caption: CTGF and αvβ5 integrin interaction activates ASK1, and p38/JNK pathways, which enhances binding of p65 to the NF-κB site and c-Jun to the AP-1 site, resulting in the transactivation of IL-6 expression.
